Organism: Shigella flexneri

Sub-pathway: L-leucine from 3-methyl-2-oxobutanoate
Step 1 of 4: 2-isopropylmalate synthase, gene leuA (SF0069), UniProt Q83SP0, EC 2.3.3.13
  3-methyl-2-oxobutanoate + acetyl-CoA + H2O = (2S)-2-isopropylmalate + CoA + H(+) [RHEA:21524]
  Cofactors: Mn(2+)
  Location: Cytoplasm
  Evidence for the pathway: by sequence model
Step 2 of 4: 3-isopropylmalate dehydratase large subunit, gene leuC (SF0067), UniProt Q821C2, EC 4.2.1.33
  (2R,3S)-3-isopropylmalate = (2S)-2-isopropylmalate [RHEA:32287]
  Cofactors: [4Fe-4S] cluster
  Evidence for the pathway: by sequence model
Step 2 of 4: 3-isopropylmalate dehydratase small subunit, gene leuD (SF0066), UniProt P59714, EC 4.2.1.33
  (2R,3S)-3-isopropylmalate = (2S)-2-isopropylmalate [RHEA:32287]
  Function: Catalyzes the isomerization between 2-isopropylmalate and 3-isopropylmalate, via the formation of 2-isopropylmaleate.
Step 3 of 4: 3-isopropylmalate dehydrogenase, gene leuB (SF0068), UniProt Q83SP1, EC 1.1.1.85
  (2R,3S)-3-isopropylmalate + NAD(+) = 4-methyl-2-oxopentanoate + CO2 + NADH [RHEA:32271]
  Cofactors: Mg(2+), Mn(2+)
  Location: Cytoplasm
  Evidence for the pathway: by sequence model

Pathway: L-leucine biosynthesis (amino-acid biosynthesis) in Shigella flexneri.
